Organism: Homo sapiens

Steps, following the curated links (steps without a link are placed after those that make their inputs):

1. Transference
Equation: Dimethylallyl diphosphate + Isopentenyl diphosphate -> Pyrophosphate + Geranyl diphosphate
Compartment: cell
Catalyst: FDPS | GGPS1
Where:
  Dimethylallyl diphosphate = prenyl diphosphate
Followed by: step 2

2. Transference
Equation: Isopentenyl diphosphate + Geranyl diphosphate -> Pyrophosphate + Farnesyl diphosphate
Compartment: cell
Catalyst: FDPS | GGPS1
Where:
  Farnesyl diphosphate = 2-trans,6-trans-farnesyl diphosphate
Followed by: step 3

3. Transference
Equation: Farnesyl diphosphate + Isopentenyl diphosphate -> Geranyl-geranyl diphosphate + Pyrophosphate
Compartment: cell
Catalyst: GGPS1
Where:
  Geranyl-geranyl diphosphate = 2-trans,6-trans,10-trans-geranylgeranyl diphosphate

4. Oxidation/reduction
Equation: (S)-3-Hydroxy-3-methyl-glutaryl-CoA + 2 NADPH -> (R)-Mevalonic acid + 2 NADP+ + CoA
Compartment: cell
Catalyst: HMGCR
Where:
  (S)-3-Hydroxy-3-methyl-glutaryl-CoA = (3S)-3-hydroxy-3-methylglutaryl-CoA
  CoA = coenzyme A
Followed by: step 5

5. Phosphorylation
Equation: ATP + (R)-Mevalonic acid -> (R)-Mevalonic acid 5-phosphate + ADP
Compartment: cell
Catalyst: MVK
Where:
  (R)-Mevalonic acid 5-phosphate = (R)-5-phosphomevalonic acid
Followed by: step 6

6. Phosphorylation
Equation: (R)-Mevalonic acid 5-phosphate + ATP -> ADP + (R)-Mevalonic acid 5-diphosphate
Compartment: cell
Catalyst: PMVK
Where:
  (R)-Mevalonic acid 5-diphosphate = (R)-5-diphosphomevalonic acid
Followed by: step 7

7. Lyase process
Equation: ATP + (R)-Mevalonic acid 5-diphosphate -> Isopentenyl diphosphate + CO2 + ADP
Compartment: cell
Catalyst: MVD

8. Transference
Equation: Cholesterol + Acyl-CoA -> CoA + Cholesterol ester
Compartment: cell
Catalyst: SOAT1 | SOAT2
Where:
  Cholesterol ester = cholesteryl ester

9. Oxidation/reduction
Equation: Squalene + O2 + Reduced acceptor -> H2O + (S)-2,3-Epoxy-squalene + Acceptor
Compartment: cell
Catalyst: SQLE
Where:
  Reduced acceptor = hydrogen donor

10. Oxidation/reduction
Equation: NADPH + O2 + 5-cholest-7-en-3-ol -> NADP+ + 7-Dehydro-cholesterol + H2O2
Compartment: cell
Catalyst: SC5DL
Where:
  5-cholest-7-en-3-ol = 5alpha-cholest-7-en-3beta-ol
  7-Dehydro-cholesterol = cholesta-5,7-dien-3beta-ol

Members (sub-pathways included) (16): CYP7A1, DHCR7, FDFT1, FDPS, GGPS1, HMGCR, IDI1, IDI2, LSS, MVD, MVK, PMVK, SC5D, SOAT1, SOAT2, SQLE

Pathway: Steroids metabolism ( Steroids metabolism )
INOH (Pathway Commons 12) IEV_0001443; GO: steroid biosynthetic process (GO:0006694)

Sub-pathways:
- Dimethylallyl diphosphate = Isopentenyl diphosphate ( Steroids metabolism ) (followed by: ; ; )
- NADP+ + Cholesterol = NADPH + 7-Dehydro-cholesterol ( Steroids metabolism ) (followed by: )
- NADPH + Cholesterol + O2 = NADP+ + 7-Hydroxy-cholesterol + H2O ( Steroids metabolism ) (followed by: )
- 2 Farnesyl diphosphate + NADPH => NADP+ + Squalene + 2 Pyrophosphate ( Steroids metabolism ) (followed by: )
- (S)-2,3-Epoxy-squalene = Lanosterol ( Steroids metabolism )